Caption: Proposed photocatalytic degradation pathway of 2,4-DCP over stainless-steel/TiO2 membrane under UV irradiation
Paper: Mechanistic Insights into the Photocatalytic Degradation of Chlorophenols in Aqueous Systems via Nonlinear Kinetic Modeling. Liliana Bobirică, et al. Toxics. 2026 Jun;14(6). PMC13306813, F10
Pathway figure: Mechanistic Insights into the Photocatalytic Degradation of Chlorophenols in Aqueous Systems via Nonlinear Kinetic Modeling
